Possible Homo sapiens genes, matched automatically to the figure's text: BDNF, GDNF, TSC2, TSC1, CNTF, IGF1, RHEB, NGF

Caption: Neuron–astrocyte interplay through Rheb–mTORC1 activation promotes neuroprotection. Upregulation of neurotrophic factors (NTFs) has strong potential in neuroprotection through activation of the Rheb–mTOR signaling pathway. Sustained activation of Rheb–mTOR signaling via AAV-Rheb (S16H) delivery in adult neurons enhances the production of BDNF, GDNF, and CNTF. These NTFs exert autocrine neuroprotective effects, while BDNF and GDNF released from neurons further act on neighboring astrocytes. In astrocytes, mTORC1 activation drives additional production of CNTF and GDNF, reinforcing neuronal survival. This reciprocal exchange of NTFs between neurons and astrocytes establishes a supportive microenvironment that promotes the rescue and long-term maintenance of neurons. Such bidirectional communication underscores the importance of intercellular signaling through Rheb–mTORC1 as a fundamental mechanism of tissue-level neuroprotection. In addition, other NTFs such as VEGF, IGF-1, and NGF have been reported to be upregulated through mTOR signaling, though their direct involvement in neurons remains to be confirmed (Created and modified using BioRender.com license no: HJ28OP6O6D)
Paper: Application of Neurotrophic Factors as a Therapeutic Approach for Neurodegenerative Diseases. Seung Chan Kim, et al. Exp Neurobiol. 2025 Oct 31;34(5). PMC12580398, F1
Pathway figure: Neuron–astrocyte interplay through Rheb–mTORC1 activation promotes neuroprotection
